UPF1 (UPF1 regulator of nonsense transcripts homolog (yeast))
Signalling relations curated in SPIKE. Organism: Homo sapiens.

Member of: NMD surveillance complex (complex)
Upstream: SMG1 activates (+) UPF1 by phosphorylation [Brumbaugh 2004, PMID 15175154]
Upstream: PRKDC inhibits (-) UPF1 by phosphorylation [M?ller 2007, PMID 18158334]
Upstream: ATR inhibits (-) UPF1 by phosphorylation [M?ller 2007, PMID 18158334]
Upstream: ATM inhibits (-) UPF1 by phosphorylation [M?ller 2007, PMID 18158334]
Interacts with: INTS6 (IP) [PMID 17469741]; EDC4 (Y2H) [PMID 17145710]; NDRG1 (Y2H) [PMID 17145710, 17220478]; RPRD2 (Y2H) [PMID 15231747]; TRMT112 (Y2H) [PMID 15231747]; DXO (Y2H) [PMID 15231747]; ACSS2 (Y2H) [PMID 15231747, 17145710]; RHOXF2 (Y2H) [PMID 15231747]; UPF3A (Y2H) [PMID 17145710]; GSPT1 (IP) [PMID 18256688]; EDC3 (Y2H) [PMID 17145710]; HIRA (Y2H) [PMID 15231747]; STAU1 (Y2H) [PMID 15680326, 17145710]; DCP2 (Y2H) [PMID 12417715, 17145710]; YWHAZ [PMID 15161933]; LSM8 (Y2H) [PMID 17145710]; UPF3B (Y2H) [PMID 17145710]; DCP1A (Y2H) [PMID 12417715, 17145710]; GPANK1 (Y2H) [PMID 15231747]; PLEKHB2 (Y2H) [PMID 15231747, 17145710]; ABHD16A (Y2H) [PMID 17145710]; GNPTG (Y2H) [PMID 15231747, 17145710]; UPF2 (Y2H) [PMID 17145710, 17469741]; IPO8 (IP) [PMID 16713569]